RHEA:67812: acyl-[acyl-carrier-protein]--UDP-N-acetylglucosamine O-acyltransferase (part 2 of 2)

- Leptothrix cholodnii (strain ATCC 51168 / LMG 8142 / SP-6) (Leptothrix discophora (strain SP-6)): lpxA, Acyl-[acyl-carrier-protein]--UDP-N-acetylglucosamine O-acyltransferase (B1XXI3; by sequence model)
- Mannheimia succiniciproducens (strain KCTC 0769BP / MBEL55E): lpxA, Acyl-[acyl-carrier-protein]--UDP-N-acetylglucosamine O-acyltransferase (Q65VE2; by sequence model)
- Mesorhizobium japonicum (strain LMG 29417 / CECT 9101 / MAFF 303099) (Mesorhizobium loti (strain MAFF 303099)): lpxA, Acyl-[acyl-carrier-protein]--UDP-N-acetylglucosamine O-acyltransferase (Q98MC6; by sequence model)
- Methylobacterium radiotolerans (strain ATCC 27329 / DSM 1819 / JCM 2831 / NBRC 15690 / NCIMB 10815 / 0-1): lpxA, Acyl-[acyl-carrier-protein]--UDP-N-acetylglucosamine O-acyltransferase (B1LTP4; by sequence model)
- Myxococcus xanthus (strain DK1622): lpxA, Acyl-[acyl-carrier-protein]--UDP-N-acetylglucosamine O-acyltransferase (Q1D387; by sequence model)
- Nautilia profundicola (strain ATCC BAA-1463 / DSM 18972 / AmH): lpxA, Acyl-[acyl-carrier-protein]--UDP-N-acetylglucosamine O-acyltransferase (B9L772; by sequence model)
- Neisseria gonorrhoeae (strain ATCC 700825 / FA 1090): lpxA, Acyl-[acyl-carrier-protein]--UDP-N-acetylglucosamine O-acyltransferase (Q5F5W3; by sequence model)
- Neisseria gonorrhoeae (strain NCCP11945): lpxA, Acyl-[acyl-carrier-protein]--UDP-N-acetylglucosamine O-acyltransferase (B4RR10; by sequence model)
- Neisseria meningitidis serogroup A / serotype 4A (strain DSM 15465 / Z2491): lpxA, Acyl-[acyl-carrier-protein]--UDP-N-acetylglucosamine O-acyltransferase (Q9JX26; by sequence model)
- Neisseria meningitidis serogroup B (strain ATCC BAA-335 / MC58): lpxA, Acyl-[acyl-carrier-protein]--UDP-N-acetylglucosamine O-acyltransferase (P95379; by sequence model)
- Neisseria meningitidis serogroup C (strain 053442): lpxA, Acyl-[acyl-carrier-protein]--UDP-N-acetylglucosamine O-acyltransferase (A9M3T0; by sequence model)
- Neisseria meningitidis serogroup C / serotype 2a (strain ATCC 700532 / DSM 15464 / FAM18): lpxA, Acyl-[acyl-carrier-protein]--UDP-N-acetylglucosamine O-acyltransferase (A1KRK9; by sequence model)
- Paraburkholderia phymatum (strain DSM 17167 / CIP 108236 / LMG 21445 / STM815) (Burkholderia phymatum): lpxA, Acyl-[acyl-carrier-protein]--UDP-N-acetylglucosamine O-acyltransferase (B2JIB4; by sequence model)
- Paraburkholderia phytofirmans (strain DSM 17436 / LMG 22146 / PsJN) (Burkholderia phytofirmans): lpxA, Acyl-[acyl-carrier-protein]--UDP-N-acetylglucosamine O-acyltransferase (B2T5I2; by sequence model)
- Paraburkholderia xenovorans (strain LB400): lpxA, Acyl-[acyl-carrier-protein]--UDP-N-acetylglucosamine O-acyltransferase (Q13XC8; by sequence model)
- Paracidovorax citrulli (strain AAC00-1) (Acidovorax citrulli): lpxA, Acyl-[acyl-carrier-protein]--UDP-N-acetylglucosamine O-acyltransferase (A1TN81; by sequence model)
- Paracoccus denitrificans (strain Pd 1222): lpxA, Acyl-[acyl-carrier-protein]--UDP-N-acetylglucosamine O-acyltransferase (A1B8X9; by sequence model)
- Pasteurella multocida (strain Pm70): lpxA, Acyl-[acyl-carrier-protein]--UDP-N-acetylglucosamine O-acyltransferase (Q9CJK8; by sequence model)
- Pectobacterium atrosepticum (strain SCRI 1043 / ATCC BAA-672) (Erwinia carotovora subsp. atroseptica): lpxA, Acyl-[acyl-carrier-protein]--UDP-N-acetylglucosamine O-acyltransferase (Q6D8D1; by sequence model)
- Pectobacterium carotovorum subsp. carotovorum (strain PC1): lpxA, Acyl-[acyl-carrier-protein]--UDP-N-acetylglucosamine O-acyltransferase (C6DAJ5; by sequence model)
- Photorhabdus laumondii subsp. laumondii (strain DSM 15139 / CIP 105565 / TT01) (Photorhabdus luminescens subsp. laumondii): lpxA, Acyl-[acyl-carrier-protein]--UDP-N-acetylglucosamine O-acyltransferase (Q7N8N5; by sequence model)
- Polynucleobacter asymbioticus (strain DSM 18221 / CIP 109841 / QLW-P1DMWA-1) (Polynucleobacter necessarius subsp. asymbioticus): lpxA, Acyl-[acyl-carrier-protein]--UDP-N-acetylglucosamine O-acyltransferase (A4SYT9; by sequence model)
- Polynucleobacter necessarius subsp. necessarius (strain STIR1): lpxA, Acyl-[acyl-carrier-protein]--UDP-N-acetylglucosamine O-acyltransferase (B1XTV5; by sequence model)
- Proteus mirabilis: lpxA, Acyl-[acyl-carrier-protein]--UDP-N-acetylglucosamine O-acyltransferase (P72215; by sequence model)
- Proteus mirabilis (strain HI4320): lpxA, Acyl-[acyl-carrier-protein]--UDP-N-acetylglucosamine O-acyltransferase (B4F258; by sequence model)
- Pseudomonas aeruginosa (strain ATCC 15692 / DSM 22644 / CIP 104116 / JCM 14847 / LMG 12228 / 1C / PRS 101 / PAO1): lpxA, Acyl-[acyl-carrier-protein]--UDP-N-acetylglucosamine O-acyltransferase (Q9X6P4; by sequence model)
- Pseudomonas aeruginosa (strain LESB58): lpxA, Acyl-[acyl-carrier-protein]--UDP-N-acetylglucosamine O-acyltransferase (B7V7U4; by sequence model)
- Pseudomonas aeruginosa (strain UCBPP-PA14): lpxA, Acyl-[acyl-carrier-protein]--UDP-N-acetylglucosamine O-acyltransferase (Q02RB6; by sequence model)
- Pseudomonas entomophila (strain DSM 28517 / CCUG 61470 / CECT 7985 / L48): lpxA, Acyl-[acyl-carrier-protein]--UDP-N-acetylglucosamine O-acyltransferase (Q1I638; by sequence model)
- Pseudomonas fluorescens (strain ATCC BAA-477 / NRRL B-23932 / Pf-5): lpxA, Acyl-[acyl-carrier-protein]--UDP-N-acetylglucosamine O-acyltransferase (Q4KHG4; by sequence model)
- Pseudomonas fluorescens (strain Pf0-1): lpxA, Acyl-[acyl-carrier-protein]--UDP-N-acetylglucosamine O-acyltransferase (Q3KHA0; by sequence model)
- Pseudomonas fluorescens (strain SBW25): lpxA, Acyl-[acyl-carrier-protein]--UDP-N-acetylglucosamine O-acyltransferase (C3K607; by sequence model)
- Pseudomonas paraeruginosa (strain DSM 24068 / PA7) (Pseudomonas aeruginosa (strain PA7)): lpxA, Acyl-[acyl-carrier-protein]--UDP-N-acetylglucosamine O-acyltransferase (A6V1E4; by sequence model)
- Pseudomonas putida (strain ATCC 47054 / DSM 6125 / CFBP 8728 / NCIMB 11950 / KT2440): lpxA, Acyl-[acyl-carrier-protein]--UDP-N-acetylglucosamine O-acyltransferase (Q88MG8; by sequence model)
- Pseudomonas putida (strain ATCC 700007 / DSM 6899 / JCM 31910 / BCRC 17059 / LMG 24140 / F1): lpxA, Acyl-[acyl-carrier-protein]--UDP-N-acetylglucosamine O-acyltransferase (A5W838; by sequence model)
- Pseudomonas putida (strain GB-1): lpxA, Acyl-[acyl-carrier-protein]--UDP-N-acetylglucosamine O-acyltransferase (B0KSB1; by sequence model)
- Pseudomonas putida (strain W619): lpxA, Acyl-[acyl-carrier-protein]--UDP-N-acetylglucosamine O-acyltransferase (B1JBP8; by sequence model)
- Pseudomonas savastanoi pv. phaseolicola (strain 1448A / Race 6) (Pseudomonas syringae pv. phaseolicola (strain 1448A / Race 6)): lpxA, Acyl-[acyl-carrier-protein]--UDP-N-acetylglucosamine O-acyltransferase (Q48F71; by sequence model)
- Pseudomonas syringae pv. syringae (strain B728a): lpxA, Acyl-[acyl-carrier-protein]--UDP-N-acetylglucosamine O-acyltransferase (Q4ZWR6; by sequence model)
- Pseudomonas syringae pv. tomato (strain ATCC BAA-871 / DC3000): lpxA, Acyl-[acyl-carrier-protein]--UDP-N-acetylglucosamine O-acyltransferase (Q886N1; by sequence model)
- Psychrobacter arcticus (strain DSM 17307 / VKM B-2377 / 273-4): lpxA, Acyl-[acyl-carrier-protein]--UDP-N-acetylglucosamine O-acyltransferase (Q4FRI4; by sequence model)
- Psychrobacter cryohalolentis (strain ATCC BAA-1226 / DSM 17306 / VKM B-2378 / K5): lpxA, Acyl-[acyl-carrier-protein]--UDP-N-acetylglucosamine O-acyltransferase (Q1QA21; by sequence model)
- Psychrobacter sp. (strain PRwf-1): lpxA, Acyl-[acyl-carrier-protein]--UDP-N-acetylglucosamine O-acyltransferase (A5WGE2; by sequence model)
- Psychromonas ingrahamii (strain DSM 17664 / CCUG 51855 / 37): lpxA, Acyl-[acyl-carrier-protein]--UDP-N-acetylglucosamine O-acyltransferase (A1SYV1; by sequence model)
- Ralstonia nicotianae (strain ATCC BAA-1114 / GMI1000) (Ralstonia solanacearum): lpxA, Acyl-[acyl-carrier-protein]--UDP-N-acetylglucosamine O-acyltransferase (Q8XZH9; by sequence model)
- Ralstonia pickettii (strain 12J): lpxA, Acyl-[acyl-carrier-protein]--UDP-N-acetylglucosamine O-acyltransferase (B2UBB3; by sequence model)
- Rhizobium etli (strain ATCC 51251 / DSM 11541 / JCM 21823 / NBRC 15573 / CFN 42): lpxA, Acyl-[acyl-carrier-protein]--UDP-N-acetylglucosamine O-acyltransferase (Q2K8X7; by sequence model)
- Rhizobium etli (strain CIAT 652): lpxA, Acyl-[acyl-carrier-protein]--UDP-N-acetylglucosamine O-acyltransferase (B3PYQ2; by sequence model)
- Rhizobium johnstonii (strain DSM 114642 / LMG 32736 / 3841) (Rhizobium leguminosarum bv. viciae): lpxA, Acyl-[acyl-carrier-protein]--UDP-N-acetylglucosamine O-acyltransferase (Q1MH44; by sequence model)
- Rhizobium leguminosarum bv. trifolii (strain WSM2304): lpxA, Acyl-[acyl-carrier-protein]--UDP-N-acetylglucosamine O-acyltransferase (B5ZN93; by sequence model)
- Rhizobium meliloti (strain 1021) (Ensifer meliloti) (Sinorhizobium meliloti): lpxA, Acyl-[acyl-carrier-protein]--UDP-N-acetylglucosamine O-acyltransferase (Q92Q45; by sequence model)
- Rhizobium rhizogenes (strain K84 / ATCC BAA-868) (Agrobacterium radiobacter): lpxA, Acyl-[acyl-carrier-protein]--UDP-N-acetylglucosamine O-acyltransferase (B9JEY0; by sequence model)
- Rickettsia africae (strain ESF-5): lpxA, Acyl-[acyl-carrier-protein]--UDP-N-acetylglucosamine O-acyltransferase (C3PM36; by sequence model)
- Rickettsia bellii (strain OSU 85-389): lpxA, Acyl-[acyl-carrier-protein]--UDP-N-acetylglucosamine O-acyltransferase (A8GUZ4; by sequence model)
- Rickettsia bellii (strain RML369-C): lpxA, Acyl-[acyl-carrier-protein]--UDP-N-acetylglucosamine O-acyltransferase (Q1RH96; by sequence model)
- Rickettsia canadensis (strain McKiel): lpxA, Acyl-[acyl-carrier-protein]--UDP-N-acetylglucosamine O-acyltransferase (A8EX76; by sequence model)
- Rickettsia conorii (strain ATCC VR-613 / Malish 7): lpxA, Acyl-[acyl-carrier-protein]--UDP-N-acetylglucosamine O-acyltransferase (Q92JQ9; by sequence model)
- Rickettsia felis (strain ATCC VR-1525 / URRWXCal2) (Rickettsia azadi): lpxA, Acyl-[acyl-carrier-protein]--UDP-N-acetylglucosamine O-acyltransferase (Q4UNJ9; by sequence model)
- Rickettsia peacockii (strain Rustic): lpxA, Acyl-[acyl-carrier-protein]--UDP-N-acetylglucosamine O-acyltransferase (C4K0C1; by sequence model)
- Rickettsia prowazekii (strain Madrid E): lpxA, Acyl-[acyl-carrier-protein]--UDP-N-acetylglucosamine O-acyltransferase (Q9ZED5; by sequence model)
- Rickettsia rickettsii: lpxA, Acyl-[acyl-carrier-protein]--UDP-N-acetylglucosamine O-acyltransferase (P32199; by sequence model)
- Rickettsia rickettsii (strain Iowa): lpxA, Acyl-[acyl-carrier-protein]--UDP-N-acetylglucosamine O-acyltransferase (B0BVR3; by sequence model)
- Rickettsia rickettsii (strain Sheila Smith): lpxA, Acyl-[acyl-carrier-protein]--UDP-N-acetylglucosamine O-acyltransferase (A8GQC8; by sequence model)
- Rickettsia typhi (strain ATCC VR-144 / Wilmington): lpxA, Acyl-[acyl-carrier-protein]--UDP-N-acetylglucosamine O-acyltransferase (Q68XZ6; by sequence model)
- Rippkaea orientalis (strain PCC 8801 / RF-1) (Cyanothece sp. (strain PCC 8801)): lpxA, Acyl-[acyl-carrier-protein]--UDP-N-acetylglucosamine O-acyltransferase (B7JW27; by sequence model)
- Saccharophagus degradans (strain 2-40 / ATCC 43961 / DSM 17024): lpxA, Acyl-[acyl-carrier-protein]--UDP-N-acetylglucosamine O-acyltransferase (Q21HI4; by sequence model)
- Salmonella agona (strain SL483): lpxA, Acyl-[acyl-carrier-protein]--UDP-N-acetylglucosamine O-acyltransferase (B5F8U2; by sequence model)
- Salmonella arizonae (strain ATCC BAA-731 / CDC346-86 / RSK2980): lpxA, Acyl-[acyl-carrier-protein]--UDP-N-acetylglucosamine O-acyltransferase (A9MPI0; by sequence model)
- Salmonella choleraesuis (strain SC-B67): lpxA, Acyl-[acyl-carrier-protein]--UDP-N-acetylglucosamine O-acyltransferase (Q57T27; by sequence model)
- Salmonella dublin (strain CT_02021853): lpxA, Acyl-[acyl-carrier-protein]--UDP-N-acetylglucosamine O-acyltransferase (B5FJ28; by sequence model)
- Salmonella enteritidis PT4 (strain P125109): lpxA, Acyl-[acyl-carrier-protein]--UDP-N-acetylglucosamine O-acyltransferase (B5R420; by sequence model)
- Salmonella gallinarum (strain 287/91 / NCTC 13346): lpxA, Acyl-[acyl-carrier-protein]--UDP-N-acetylglucosamine O-acyltransferase (B5RHG6; by sequence model)
- Salmonella heidelberg (strain SL476): lpxA, Acyl-[acyl-carrier-protein]--UDP-N-acetylglucosamine O-acyltransferase (B4TK56; by sequence model)
- Salmonella newport (strain SL254): lpxA, Acyl-[acyl-carrier-protein]--UDP-N-acetylglucosamine O-acyltransferase (B4SV10; by sequence model)
- Salmonella paratyphi A (strain AKU_12601): lpxA, Acyl-[acyl-carrier-protein]--UDP-N-acetylglucosamine O-acyltransferase (B5BAN8; by sequence model)
- Salmonella paratyphi A (strain ATCC 9150 / SARB42): lpxA, Acyl-[acyl-carrier-protein]--UDP-N-acetylglucosamine O-acyltransferase (Q5PD73; by sequence model)
- Salmonella paratyphi B (strain ATCC BAA-1250 / SPB7): lpxA, Acyl-[acyl-carrier-protein]--UDP-N-acetylglucosamine O-acyltransferase (A9N0T1; by sequence model)
- Salmonella paratyphi C (strain RKS4594): lpxA, Acyl-[acyl-carrier-protein]--UDP-N-acetylglucosamine O-acyltransferase (C0Q6K4; by sequence model)
- Salmonella schwarzengrund (strain CVM19633): lpxA, Acyl-[acyl-carrier-protein]--UDP-N-acetylglucosamine O-acyltransferase (B4TYE1; by sequence model)
- Salmonella typhi: lpxA, Acyl-[acyl-carrier-protein]--UDP-N-acetylglucosamine O-acyltransferase (Q8Z9A2; by sequence model)
- Salmonella typhimurium (strain LT2 / SGSC1412 / ATCC 700720): lpxA, Acyl-[acyl-carrier-protein]--UDP-N-acetylglucosamine O-acyltransferase (P32200; by sequence model)
- Serratia proteamaculans (strain 568): lpxA, Acyl-[acyl-carrier-protein]--UDP-N-acetylglucosamine O-acyltransferase (A8GID4; by sequence model)
- Shigella boydii serotype 18 (strain CDC 3083-94 / BS512): lpxA, Acyl-[acyl-carrier-protein]--UDP-N-acetylglucosamine O-acyltransferase (B2U324; by sequence model)
- Shigella boydii serotype 4 (strain Sb227): lpxA, Acyl-[acyl-carrier-protein]--UDP-N-acetylglucosamine O-acyltransferase (Q325V9; by sequence model)
- Shigella dysenteriae serotype 1 (strain Sd197): lpxA, Acyl-[acyl-carrier-protein]--UDP-N-acetylglucosamine O-acyltransferase (Q32JS8; by sequence model)
- Shigella flexneri: lpxA, Acyl-[acyl-carrier-protein]--UDP-N-acetylglucosamine O-acyltransferase (P0A724; by sequence model)
- Shigella flexneri serotype 5b (strain 8401): lpxA, Acyl-[acyl-carrier-protein]--UDP-N-acetylglucosamine O-acyltransferase (Q0T828; by sequence model)
- Shigella sonnei (strain Ss046): lpxA, Acyl-[acyl-carrier-protein]--UDP-N-acetylglucosamine O-acyltransferase (Q3Z5H7; by sequence model)
- Sinorhizobium fredii (strain NBRC 101917 / NGR234): lpxA, Acyl-[acyl-carrier-protein]--UDP-N-acetylglucosamine O-acyltransferase (C3MBR2; by sequence model)
- Sinorhizobium medicae (strain WSM419) (Ensifer medicae): lpxA, Acyl-[acyl-carrier-protein]--UDP-N-acetylglucosamine O-acyltransferase (A6U8L2; by sequence model)
- Sodalis glossinidius (strain morsitans): lpxA, Acyl-[acyl-carrier-protein]--UDP-N-acetylglucosamine O-acyltransferase (Q2NRL9; by sequence model)
- Stenotrophomonas maltophilia (strain K279a): lpxA, Acyl-[acyl-carrier-protein]--UDP-N-acetylglucosamine O-acyltransferase (B2FHN6; by sequence model)
- Stenotrophomonas maltophilia (strain R551-3): lpxA, Acyl-[acyl-carrier-protein]--UDP-N-acetylglucosamine O-acyltransferase (B4SQ11; by sequence model)
- Stutzerimonas stutzeri (strain A1501) (Pseudomonas stutzeri): lpxA, Acyl-[acyl-carrier-protein]--UDP-N-acetylglucosamine O-acyltransferase (A4VJT3; by sequence model)
- Sulfurihydrogenibium sp. (strain YO3AOP1): lpxA, Acyl-[acyl-carrier-protein]--UDP-N-acetylglucosamine O-acyltransferase (B2V7U3; by sequence model)
- Sulfurimonas denitrificans (strain ATCC 33889 / DSM 1251) (Thiomicrospira denitrificans (strain ATCC 33889 / DSM 1251)): lpxA, Acyl-[acyl-carrier-protein]--UDP-N-acetylglucosamine O-acyltransferase (Q30QJ1; by sequence model)
- Sulfurovum sp. (strain NBC37-1): lpxA, Acyl-[acyl-carrier-protein]--UDP-N-acetylglucosamine O-acyltransferase (A6Q9A7; by sequence model)
- Synechocystis sp. (strain ATCC 27184 / PCC 6803 / Kazusa): lpxA, Acyl-[acyl-carrier-protein]--UDP-N-acetylglucosamine O-acyltransferase (Q55746; by sequence model)
- Syntrophobacter fumaroxidans (strain DSM 10017 / MPOB): lpxA, Acyl-[acyl-carrier-protein]--UDP-N-acetylglucosamine O-acyltransferase (A0LPR7; by sequence model)
- Syntrophus aciditrophicus (strain SB): lpxA, Acyl-[acyl-carrier-protein]--UDP-N-acetylglucosamine O-acyltransferase (Q2LVL6; by sequence model)
- Thermodesulfovibrio yellowstonii (strain ATCC 51303 / DSM 11347 / YP87): lpxA, Acyl-[acyl-carrier-protein]--UDP-N-acetylglucosamine O-acyltransferase (B5YHC0; by sequence model)
- Thiobacillus denitrificans (strain ATCC 25259 / T1): lpxA, Acyl-[acyl-carrier-protein]--UDP-N-acetylglucosamine O-acyltransferase (Q3SKM9; by sequence model)
- Tolumonas auensis (strain DSM 9187 / NBRC 110442 / TA 4): lpxA, Acyl-[acyl-carrier-protein]--UDP-N-acetylglucosamine O-acyltransferase (C4L852; by sequence model)
- Trichlorobacter lovleyi (strain ATCC BAA-1151 / DSM 17278 / SZ) (Geobacter lovleyi): lpxA, Acyl-[acyl-carrier-protein]--UDP-N-acetylglucosamine O-acyltransferase (B3E4H5; by sequence model)
- Variovorax paradoxus (strain S110): lpxA, Acyl-[acyl-carrier-protein]--UDP-N-acetylglucosamine O-acyltransferase (C5CKT2; by sequence model)
- Verminephrobacter eiseniae (strain EF01-2): lpxA, Acyl-[acyl-carrier-protein]--UDP-N-acetylglucosamine O-acyltransferase (A1WHV4; by sequence model)
- Vibrio atlanticus (strain LGP32) (Vibrio splendidus (strain Mel32)): lpxA, Acyl-[acyl-carrier-protein]--UDP-N-acetylglucosamine O-acyltransferase (B7VIQ6; by sequence model)
- Vibrio campbellii (strain ATCC BAA-1116): lpxA, Acyl-[acyl-carrier-protein]--UDP-N-acetylglucosamine O-acyltransferase (A7MY03; by sequence model)
- Vibrio cholerae serotype O1 (strain ATCC 39315 / El Tor Inaba N16961): lpxA, Acyl-[acyl-carrier-protein]--UDP-N-acetylglucosamine O-acyltransferase (Q9KPW4; by sequence model)
- Vibrio cholerae serotype O1 (strain ATCC 39541 / Classical Ogawa 395 / O395): lpxA, Acyl-[acyl-carrier-protein]--UDP-N-acetylglucosamine O-acyltransferase (A5F628; by sequence model)
- Vibrio cholerae serotype O1 (strain M66-2): lpxA, Acyl-[acyl-carrier-protein]--UDP-N-acetylglucosamine O-acyltransferase (C3LQ20; by sequence model)
- Vibrio parahaemolyticus serotype O3:K6 (strain RIMD 2210633): lpxA, Acyl-[acyl-carrier-protein]--UDP-N-acetylglucosamine O-acyltransferase (Q87ME9; by sequence model)
- Vibrio vulnificus (strain CMCP6): lpxA, Acyl-[acyl-carrier-protein]--UDP-N-acetylglucosamine O-acyltransferase (Q8DBE9; by sequence model)
- Vibrio vulnificus (strain YJ016): lpxA, Acyl-[acyl-carrier-protein]--UDP-N-acetylglucosamine O-acyltransferase (Q7MIH1; by sequence model)
- Wigglesworthia glossinidia brevipalpis: lpxA, Acyl-[acyl-carrier-protein]--UDP-N-acetylglucosamine O-acyltransferase (Q8D2H3; by sequence model)
- Xanthomonas campestris pv. campestris (strain 8004): lpxA, Acyl-[acyl-carrier-protein]--UDP-N-acetylglucosamine O-acyltransferase (Q4USP8; by sequence model)
- Xanthomonas campestris pv. campestris (strain ATCC 33913 / DSM 3586 / NCPPB 528 / LMG 568 / P 25): lpxA, Acyl-[acyl-carrier-protein]--UDP-N-acetylglucosamine O-acyltransferase (Q8PAW5; by sequence model)
- Xanthomonas campestris pv. campestris (strain B100): lpxA, Acyl-[acyl-carrier-protein]--UDP-N-acetylglucosamine O-acyltransferase (B0RW78; by sequence model)
- Xanthomonas citri pv. citri (strain 306): lpxA, Acyl-[acyl-carrier-protein]--UDP-N-acetylglucosamine O-acyltransferase (Q8PML7; by sequence model)
- Xanthomonas euvesicatoria pv. vesicatoria (strain 85-10) (Xanthomonas campestris pv. vesicatoria): lpxA, Acyl-[acyl-carrier-protein]--UDP-N-acetylglucosamine O-acyltransferase (Q3BVL6; by sequence model)
- Xanthomonas oryzae pv. oryzae (strain KACC10331 / KXO85): lpxA, Acyl-[acyl-carrier-protein]--UDP-N-acetylglucosamine O-acyltransferase (Q5H1F2; by sequence model)
- Xanthomonas oryzae pv. oryzae (strain MAFF 311018): lpxA, Acyl-[acyl-carrier-protein]--UDP-N-acetylglucosamine O-acyltransferase (Q2P4B7; by sequence model)
- Xanthomonas oryzae pv. oryzae (strain PXO99A): lpxA, Acyl-[acyl-carrier-protein]--UDP-N-acetylglucosamine O-acyltransferase (B2SR11; by sequence model)
- Xylella fastidiosa (strain 9a5c): lpxA, Acyl-[acyl-carrier-protein]--UDP-N-acetylglucosamine O-acyltransferase (Q9PEI5; by sequence model)
- Xylella fastidiosa (strain Temecula1 / ATCC 700964): lpxA, Acyl-[acyl-carrier-protein]--UDP-N-acetylglucosamine O-acyltransferase (Q87EI4; by sequence model)
- Yersinia enterocolitica: lpxA, Acyl-[acyl-carrier-protein]--UDP-N-acetylglucosamine O-acyltransferase (P32201; by sequence model)
- Yersinia enterocolitica serotype O:8 / biotype 1B (strain NCTC 13174 / 8081): lpxA, Acyl-[acyl-carrier-protein]--UDP-N-acetylglucosamine O-acyltransferase (A1JP69; by sequence model)
- Yersinia pestis: lpxA, Acyl-[acyl-carrier-protein]--UDP-N-acetylglucosamine O-acyltransferase (Q8ZH56; by sequence model)
- Yersinia pestis (strain Pestoides F): lpxA, Acyl-[acyl-carrier-protein]--UDP-N-acetylglucosamine O-acyltransferase (A4TL79; by sequence model)
- Yersinia pestis bv. Antiqua (strain Angola): lpxA, Acyl-[acyl-carrier-protein]--UDP-N-acetylglucosamine O-acyltransferase (A9R384; by sequence model)
- Yersinia pestis bv. Antiqua (strain Antiqua): lpxA, Acyl-[acyl-carrier-protein]--UDP-N-acetylglucosamine O-acyltransferase (Q1CAM2; by sequence model)
- Yersinia pestis bv. Antiqua (strain Nepal516): lpxA, Acyl-[acyl-carrier-protein]--UDP-N-acetylglucosamine O-acyltransferase (Q1CFF9; by sequence model)
- Yersinia pseudotuberculosis serotype I (strain IP32953): lpxA, Acyl-[acyl-carrier-protein]--UDP-N-acetylglucosamine O-acyltransferase (Q667K1; by sequence model)
- Yersinia pseudotuberculosis serotype IB (strain PB1/+): lpxA, Acyl-[acyl-carrier-protein]--UDP-N-acetylglucosamine O-acyltransferase (B2JZ22; by sequence model)
- Yersinia pseudotuberculosis serotype O:1b (strain IP 31758): lpxA, Acyl-[acyl-carrier-protein]--UDP-N-acetylglucosamine O-acyltransferase (A7FFI1; by sequence model)
- Yersinia pseudotuberculosis serotype O:3 (strain YPIII): lpxA, Acyl-[acyl-carrier-protein]--UDP-N-acetylglucosamine O-acyltransferase (B1JQH2; by sequence model)

Literature: PMID:17698807, PMID:3905795, PMID:7481807, PMID:18456814, PMID:8366124
